One subsystem of iECDH10B_1368, a genome-scale metabolic model of Escherichia coli str. K-12 substr. DH10B: 14 reactions and 25 genes.

1. Alanyl aminopeptidase (cys-gly), EC 3.4.11.2, 3.4.13.18, 3.4.11.23, 3.4.11.1, 3.4.13.-
   Cys Gly + H2O → L-Cysteine + Glycine  (cytosol)
   Genes: pepD or pepN or pepA or pepB

2. Cysteine Desulfhydrase, EC 4.4.1.28, 4.4.1.8, 4.4.1.1
   L-Cysteine + H2O → Hydrogen sulfide + Ammonium + Pyruvate  (cytosol)
   Genes: tnaA or metC

3. Cysteine synthase, EC 2.5.1.47, 2.5.1.65
   O-Acetyl-L-serine + Hydrogen sulfide → Acetate + L-Cysteine + H+  (cytosol)
   Genes: cysK or cysM

4. D-cysteine desulfhydrase, EC 4.4.1.15
   D-Cysteine + H2O → Hydrogen sulfide + Ammonium + Pyruvate  (cytosol)
   Genes: dcyD

5. L-cysteine sulfinic acid desulfurase, EC 4.1.1.12, 4.4.1.1
   3-Sulfino-L-alanine + 2 H+ → L-Alanine + Sulfur dioxide  (cytosol)
   Genes: csdA

6. 3-mercaptopyruvate sulfurtransferase, EC 2.8.1.2
   Hydrogen cyanide + Mercaptopyruvate → H+ + Pyruvate + Thiocyanate  (cytosol)
   Genes: sseA

7. Sulfate adenyltransferase, EC 2.7.7.4
   ATP + GTP + H2O + Sulfate → Adenosine 5'-phosphosulfate + GDP + Phosphate + Diphosphate  (cytosol)
   Genes: cysN and cysD

8. Adenylyl-sulfate kinase, EC 2.7.1.25
   Adenosine 5'-phosphosulfate + ATP → ADP + H+ + 3'-Phosphoadenylyl sulfate  (cytosol)
   Genes: cysC

9. Phosphoadenylyl-sulfate reductase (thioredoxin), EC 1.8.4.8
   3'-Phosphoadenylyl sulfate + Reduced thioredoxin → 2 H+ + Adenosine 3',5'-bisphosphate + Sulfite + Oxidized thioredoxin  (cytosol)
   Genes: (cysH and trxC) or (cysH and trxA)

10. 3',5'-bisphosphate nucleotidase, EC 3.1.3.7, 3.1.3.97
   H2O + Adenosine 3',5'-bisphosphate → AMP + Phosphate  (cytosol)
   Genes: cysQ

11. Sulfite reductase (NADPH2), EC 1.8.1.2
   5 H+ + 3 NADPH + Sulfite → 3 H2O + Hydrogen sulfide + 3 NADP+  (cytosol)
   Genes: cysI and cysJ

12. Phosphoadenylyl-sulfate reductase (glutaredoxin), EC 1.8.4.8
   Glutaredoxin (reduced) + 3'-Phosphoadenylyl sulfate → Glutaredoxin (oxidized) + 2 H+ + Adenosine 3',5'-bisphosphate + Sulfite  (cytosol)
   Genes: (cysH and grxA) or (cysH and grxB) or (cysH and grxD) or (cysH and grxC)

13. Serine O-acetyltransferase, EC 2.3.1.30
   Acetyl-CoA + L-Serine ⇌ O-Acetyl-L-serine + CoA  (cytosol)
   Genes: cysE

14. S-sulfo-L-cysteine sulfite lyase
   2 Reduced glutathione + S-Sulfo-L-cysteine → L-Cysteine + Oxidized glutathione + H+ + Sulfite  (cytosol)

Genes: cysC, pepD, pepN, pepA, pepB, cysQ, dcyD, tnaA, metC, cysK, cysM, csdA, sseA, cysH, trxC, trxA, grxA, grxB, grxD, grxC, cysN, cysD, cysE, cysI, cysJ

Subsystem: Cysteine Metabolism